EC 3.2.1.198: alpha-mannan endo-1,2-alpha-mannanase (BRENDA)
Reaction: Hydrolysis of the terminal alpha-D-mannosyl-(1->3)-alpha-D-mannose disaccharide from alpha-D-mannosyl-(1->3)-alpha-D-mannosyl-(1->2)-alpha-D-mannosyl-(1->2)-alpha-D-mannosyl side chains in fungal cell wall alpha-mannans
Class: Hydrolases > Glycosylases > Glycosidases, i.e. enzymes that hydrolyse O- and S-glycosyl compounds
Synonyms: BT_3862, BXY_34140

Protein in Bacteroides thetaiotaomicron: BT_3862 (Q8A109) (GH99 family protein) [Hakki 2015]; BT_3862 (Q8A109) [Cuskin 2015]
Substrates and products in Bacteroides thetaiotaomicron: 4-methylumbelliferyl (alpha-D-glucopyranosyl)-(1->3)-alpha-D-mannopyranoside + H2O -> 4-methylumbelliferone + (alpha-D-glucopyranosyl)-(1->3)-alpha-D-mannopyranoside [Hakki 2015]; 4-methylumbelliferyl (alpha-D-mannopyranosyl)-(1->3)-alpha-D-mannopyranoside + H2O -> 4-methylumbelliferone + (alpha-D-mannopyranosyl)-(1->3)-alpha-D-mannopyranoside [Hakki 2015]; methyl alpha-D-mannopyranosyl-(1->3)-alpha-D-mannopyranosyl-(1,2)-alpha-D-mannopyranosyl-(1,2)-alpha-D-mannopyranoside + H2O -> alpha-1,3-mannobiose + methyl alpha-1,2-mannobioside [Hakki 2015]; enzyme additionally catalyzes the reaction of EC 3.2.1.130, glycoprotein endo-alpha-1,2-mannosidase. The enzyme shows an approximate 5 kJ/mol preference for mannose-configured substrates in the -2 subsite relative to glucose [Hakki 2015]; methyl alpha-D-mannopyranosyl-(1->3)-alpha-D-mannopyranosyl-(1->2)-alpha-D-mannopyranosyl-(1->2)-alpha-D-mannopyranoside + H2O -> alpha-1,3-mannobiose + methyl alpha-1,2-mannobioside [Cuskin 2015]
Inhibitors (-) in Bacteroides thetaiotaomicron: alpha-mannopyranosyl-1,3-isofagomine (Kd value 140 nm) [Hakki 2015]
KM in Bacteroides thetaiotaomicron: 1.83 mM for 4-methylumbelliferyl (alpha-D-mannopyranosyl)-(1->3)-alpha-D-mannopyranoside (pH 7, 37°C) [Hakki 2015]; 2.6 mM for methyl alpha-D-mannopyranosyl-(1->3)-alpha-D-mannopyranosyl-(1,2)-alpha-D-mannopyranosyl-(1,2)-alpha-D-mannopyranoside (pH 7, 37°C) [Hakki 2015]
kcat in Bacteroides thetaiotaomicron: 0.0015 s-1 for 4-methylumbelliferyl (alpha-D-mannopyranosyl)-(1->3)-alpha-D-mannopyranoside (pH 7, 37°C) [Hakki 2015]; 3 s-1 for methyl alpha-D-mannopyranosyl-(1->3)-alpha-D-mannopyranosyl-(1,2)-alpha-D-mannopyranosyl-(1,2)-alpha-D-mannopyranoside (pH 7, 37°C) [Hakki 2015]
kcat/KM in Bacteroides thetaiotaomicron: 0.00062 mM-1 s-1 for 4-methylumbelliferyl (alpha-D-mannopyranosyl)-(1->3)-alpha-D-mannopyranoside (pH 7, 37°C) [Hakki 2015]; 1.15 mM-1 s-1 for methyl alpha-D-mannopyranosyl-(1->3)-alpha-D-mannopyranosyl-(1,2)-alpha-D-mannopyranosyl-(1,2)-alpha-D-mannopyranoside (pH 7, 37°C) [Hakki 2015]
Function in Bacteroides thetaiotaomicron: physiological function (enzyme releases alpha-1,3-mannobiose by hydrolyzing alphaMan-1,3-aMan->1,2-alphaMan-1,2-alphaMan sequences within branches off the main alpha-1,6-mannan backbone of fungal cell walls) [Hakki 2015]; physiological function (endo-alpha-1,2-mannosidase BT3862 releases a limited proportion of the terminal Man-alpha-1,3-Man disaccharides of yeast mannan, thereby assisting in exposing the backbone to other mannosidases) [Cuskin 2015]
Names used in Bacteroides thetaiotaomicron: BT_3862 [Cuskin 2015]

Protein in Bacteroides xylanisolvens: BXY_34140 (D6D1V7) (GH99 family protein) [Hakki 2015]
Substrates and products in Bacteroides xylanisolvens: 4-methylumbelliferyl (alpha-D-glucopyranosyl)-(1->3)-alpha-D-mannopyranoside + H2O -> 4-methylumbelliferone + (alpha-D-glucopyranosyl)-(1->3)-alpha-D-mannopyranoside [Hakki 2015]; 4-methylumbelliferyl (alpha-D-mannopyranosyl)-(1->3)-alpha-D-mannopyranoside + H2O -> 4-methylumbelliferone + (alpha-D-mannopyranosyl)-(1->3)-alpha-D-mannopyranoside [Hakki 2015]; methyl alpha-D-mannopyranosyl-(1->3)-alpha-D-mannopyranosyl-(1,2)-alpha-D-mannopyranosyl-(1,2)-alpha-D-mannopyranoside + H2O -> alpha-1,3-mannobiose + methyl alpha-1,2-mannobioside [Hakki 2015]; enzyme additionally catalyzes the reaction of EC 3.2.1.130, glycoprotein endo-alpha-1,2-mannosidase. The enzyme shows an approximate 5 kJ/mol preference for mannose-configured substrates in the -2 subsite relative to glucose [Hakki 2015]
Inhibitors (-) in Bacteroides xylanisolvens: alpha-mannopyranosyl-1,3-isofagomine (Kd value 140 nm) [Hakki 2015]
KM in Bacteroides xylanisolvens: 0.038 mM for 4-methylumbelliferyl (alpha-D-mannopyranosyl)-(1->3)-alpha-D-mannopyranoside (pH 7, 37°C) [Hakki 2015]; 0.404 mM for methyl alpha-D-mannopyranosyl-(1->3)-alpha-D-mannopyranosyl-(1,2)-alpha-D-mannopyranosyl-(1,2)-alpha-D-mannopyranoside (pH 7, 37°C) [Hakki 2015]
kcat in Bacteroides xylanisolvens: 0.0007 s-1 for 4-methylumbelliferyl (alpha-D-glucopyranosyl)-(1->3)-alpha-D-mannopyranoside (pH 7, 37°C) [Hakki 2015]; 0.0008 s-1 for 4-methylumbelliferyl (alpha-D-mannopyranosyl)-(1->3)-alpha-D-mannopyranoside (pH 7, 37°C) [Hakki 2015]
kcat/KM in Bacteroides xylanisolvens: 0.0021 mM-1 s-1 for methyl alpha-D-mannopyranosyl-(1->3)-alpha-D-mannopyranosyl-(1,2)-alpha-D-mannopyranosyl-(1,2)-alpha-D-mannopyranoside (pH 7, 37°C) [Hakki 2015]; 0.0085 mM-1 s-1 for 4-methylumbelliferyl (alpha-D-mannopyranosyl)-(1->3)-alpha-D-mannopyranoside (pH 7, 37°C) [Hakki 2015]
Function in Bacteroides xylanisolvens: physiological function (enzyme releases alpha-1,3-mannobiose by hydrolyzing alphaMan-1,3-aMan->1,2-alphaMan-1,2-alphaMan sequences within branches off the main alpha-1,6-mannan backbone of fungal cell walls) [Hakki 2015]
Variants in Bacteroides xylanisolvens: E333Q (inactive) [Hakki 2015]
Crystal structure in Bacteroides xylanisolvens: in complex with inhibitor alpha-mannopyranosyl-1,3-isofagomine. The inhibitor is coordinated by residues Y46, W48, H63, W126, E156, E333 and E336 [Hakki 2015]
Names used in Bacteroides xylanisolvens: BXY_34140 [Hakki 2015]

Protein in Bacteroides thetaiotaomicron DSM 2079: BT_3862 (Q8A109) (GH99 family protein) [Hakki 2015]; BT_3862 (Q8A109) [Cuskin 2015]
Substrates and products in Bacteroides thetaiotaomicron DSM 2079: 4-methylumbelliferyl (alpha-D-glucopyranosyl)-(1->3)-alpha-D-mannopyranoside + H2O -> 4-methylumbelliferone + (alpha-D-glucopyranosyl)-(1->3)-alpha-D-mannopyranoside [Hakki 2015]; 4-methylumbelliferyl (alpha-D-mannopyranosyl)-(1->3)-alpha-D-mannopyranoside + H2O -> 4-methylumbelliferone + (alpha-D-mannopyranosyl)-(1->3)-alpha-D-mannopyranoside [Hakki 2015]; methyl alpha-D-mannopyranosyl-(1->3)-alpha-D-mannopyranosyl-(1,2)-alpha-D-mannopyranosyl-(1,2)-alpha-D-mannopyranoside + H2O -> alpha-1,3-mannobiose + methyl alpha-1,2-mannobioside [Hakki 2015]; enzyme additionally catalyzes the reaction of EC 3.2.1.130, glycoprotein endo-alpha-1,2-mannosidase. The enzyme shows an approximate 5 kJ/mol preference for mannose-configured substrates in the -2 subsite relative to glucose [Hakki 2015]; methyl alpha-D-mannopyranosyl-(1->3)-alpha-D-mannopyranosyl-(1->2)-alpha-D-mannopyranosyl-(1->2)-alpha-D-mannopyranoside + H2O -> alpha-1,3-mannobiose + methyl alpha-1,2-mannobioside [Cuskin 2015]

References:
[Hakki 2015] Hakki, Z.; Thompson, A.J.; Bellmaine, S.; Speciale, G.; Davies, G.J.; Williams, S.J. Structural and kinetic dissection of the endo-alpha-1,2-mannanase activity of bacterial GH99 glycoside hydrolases from Bacteroides spp. (2015), Chemistry, 21, 1966-1977.
[Cuskin 2015] Cuskin, F.; Lowe, E.; Temple, M.; Zhu, Y.; Cameron, E.; Pudlo, N.; Porter, N.; Urs, K.; Thompson, A.; Cartmell, A.; Rogowski, A.; Hamilton, B.; Chen, R.; Tolbert, T.; Piens, K.; Bracke, D.; Vervecken, W.; Hakki, Z.; Speciale, G.; Munoz-Munoz, J.; Day, A.; Human gut Bacteroidetes can utilize yeast mannan through a selfish mechanism (2015), Nature, 517, 165-169.